MNXR172216: penicillopepsin

Reaction: p-Nitrophenylalanyl-Ala-amide + N-acetyl-L-lysine = N-Acetyl-Lys-p-nitrophenylalanyl-Ala-amide + H2O
Not balanced or not checked.
Compounds:
- p-Nitrophenylalanyl-Ala-amide (MNXM1099697; sabiorkM:30138)
- N-acetyl-L-lysine (MNXM587476; chebi:61512), C8H16N2O3, charge 0, SMILES CC(=O)N[C@@H](CCCC[NH3+])C(=O)[O-]
- N-Acetyl-Lys-p-nitrophenylalanyl-Ala-amide (MNXM1099698; sabiorkM:30139)
- H2O (WATER; mnx:WATER), H2O, charge 0, SMILES [H]O[H]
EC numbers: 3.4.23.20 (penicillopepsin)

The same reaction in each source database:
- SABIO-RK 14330: H2O + N-Acetyl-Lys-p-nitrophenylalanyl-Ala-amide = N-Acetyl-L-lysine + p-Nitrophenylalanyl-Ala-amide
